laminaribiose degradation

Organisms with evidence: Euglena gracilis
Source: MetaCyc

Identifier: PWY-6778
Pathway class: Sugar Degradation
Expected taxonomic range: cellular organisms
References: PMID 5504634

Summary:
The degradation of carbohydrates from agricultural byproducts is a massive ecological and industrial management issue. Disaccharide degradation pathways involve the breakdown of the two monosaccharide units. Some examples include the sucrose degradation VII (sucrose 3-dehydrogenase), melibiose degradation, trehalose degradation II (trehalase), lactose degradation II and maltose degradation pathways.

Some microbes possess specialized disaccharide phophorylases that catalyze the transfer of a glycosyl moiety to a phosphate when a disaccharide is the donor substrate. Several disaccharide phosphorylases that catalyze the conversion of sucrose, trehalose, cellobiose etc have been extensively characterized.

Laminaribiose is a dissaccharide found in many agricultural plants. This pathway describes its phosphorolytic degradation by one such enzyme characterized from the unicellular flagellate protist Euglena gracilis [PMID 5504634].

Steps:
1. laminaribiose + phosphate <=> D-glucopyranose + α-D-glucopyranose 1-phosphate (EC 2.4.1.31; LAMINARIBIOSE-PHOSPHORYLASE-RXN)
   enzyme: laminaribiose phosphorylase, gene not recorded
